Ethylnitronate (cpd18071) in ModelSEED biochemistry

formula C2H4NO2, charge -1; SMILES CC=[N+]([O-])[O-]; InChIKey YERBBVNYIKLXDM-UHFFFAOYSA-N

Synonyms: aci-nitroethane

KEGG C18091; MetaCyc CPD-320

Consumed in:
- O2 + H+ + FMNH2 + Ethylnitronate => H2O + FMN + Acetaldehyde + Nitrite (rxn14250, EC 1.13.12.16)
- O2 + Ethylnitronate <=> Acetaldehyde + Nitrite + Unspecified-Degradation-Products (rxn17393, EC 1.13.12.16)